PQQ Cofactor
Homo sapiens, Comparative Toxicogenomics Database, MeSH D045542

PQQ Cofactor results in increased expression of mRNA:
- GFAP, NRF1, PPARGC1A (PMID 28578007)

PQQ Cofactor results in decreased expression of mRNA:
- MAP2, TFAM (PMID 28578007)

PQQ Cofactor affects the expression of protein:
- MT-CO1 (PMID 28578007)

PQQ Cofactor results in increased expression of protein:
- SDHA (PMID 28578007)

Interactions in context:
- PQQ Cofactor inhibits the reaction [Doxorubicin results in increased expression of ATG12 protein] (PMID 31226464)
- PQQ Cofactor inhibits the reaction [Doxorubicin results in increased expression of ATG16L1 protein] (PMID 31226464)
- PQQ Cofactor inhibits the reaction [Doxorubicin results in increased expression of ATG5 protein] (PMID 31226464)
- PQQ Cofactor inhibits the reaction [Doxorubicin results in increased expression of ATG7 protein] (PMID 31226464)
- PQQ Cofactor inhibits the reaction [Rotenone affects the expression of BAX protein] (PMID 24755484)
- PQQ Cofactor inhibits the reaction [Rotenone results in increased expression of BAX protein] (PMID 26276080)
- PQQ Cofactor inhibits the reaction [Rotenone affects the expression of BCL2 protein] (PMID 24755484)
- PQQ Cofactor inhibits the reaction [Rotenone results in decreased expression of BCL2 protein] (PMID 26276080)
- PQQ Cofactor inhibits the reaction [Doxorubicin results in increased expression of CASP3 protein modified form] (PMID 31226464)
- PQQ Cofactor inhibits the reaction [Doxorubicin results in increased expression of CASP9 protein modified form] (PMID 31226464)
- PQQ Cofactor inhibits the reaction [Rotenone results in increased expression of DIABLO protein] (PMID 26276080)
- PQQ Cofactor inhibits the reaction [Rotenone affects the localization of DNM1L protein] (PMID 30240821)
- PQQ Cofactor inhibits the reaction [Rotenone results in decreased expression of DNM1L mRNA] (PMID 30240821)
- PQQ Cofactor inhibits the reaction [Doxorubicin results in decreased expression of LAMP1 protein] (PMID 31226464)
- PQQ Cofactor inhibits the reaction [Doxorubicin results in decreased expression of LAMP2 protein] (PMID 31226464)
- [Rotenone co-treated with PQQ Cofactor] results in increased phosphorylation of MAPK1 protein (PMID 24755484)
- [Rotenone co-treated with PQQ Cofactor] results in increased phosphorylation of MAPK3 protein (PMID 24755484)
- PQQ Cofactor inhibits the reaction [Rotenone affects the localization of MFN2 protein] (PMID 30240821)
- PQQ Cofactor inhibits the reaction [Rotenone results in decreased expression of MFN2 mRNA] (PMID 30240821)
- 2-(2-amino-3-methoxyphenyl)-4H-1-benzopyran-4-one inhibits the reaction [PQQ Cofactor inhibits the reaction [Rotenone results in decreased expression of NDUFS1 mRNA]] (PMID 24755484)
- NDUFS1 mRNA results in increased susceptibility to PQQ Cofactor (PMID 27108097)
- PQQ Cofactor inhibits the reaction [Rotenone results in decreased expression of NDUFS1 mRNA] (PMID 24755484)
- 2-(2-amino-3-methoxyphenyl)-4H-1-benzopyran-4-one inhibits the reaction [PQQ Cofactor inhibits the reaction [Rotenone results in decreased expression of NDUFS4 mRNA]] (PMID 24755484)
- NDUFS4 mRNA results in increased susceptibility to PQQ Cofactor (PMID 27108097)
- PQQ Cofactor inhibits the reaction [Rotenone results in decreased expression of NDUFS4 mRNA] (PMID 24755484)
- dorsomorphin inhibits the reaction [PQQ Cofactor inhibits the reaction [Rotenone results in decreased expression of PPARGC1A protein]] (PMID 32860006)
- PQQ Cofactor inhibits the reaction [Rotenone results in decreased expression of PPARGC1A mRNA] (PMID 30240821)
- PQQ Cofactor inhibits the reaction [Rotenone results in decreased expression of PPARGC1A protein] (PMID 30240821, 32860006)
- PQQ Cofactor inhibits the reaction [Rotenone results in decreased expression of TFAM mRNA] (PMID 30240821)
- PQQ Cofactor inhibits the reaction [Rotenone results in decreased expression of TFAM protein] (PMID 30240821)
- PQQ Cofactor inhibits the reaction [Doxorubicin results in decreased expression of TOMM20 protein] (PMID 31226464)

Effects on cell and tissue processes:
- 2-(2-amino-3-methoxyphenyl)-4H-1-benzopyran-4-one inhibits the reaction [PQQ Cofactor inhibits the reaction [Rotenone results in increased apoptotic process]], in Neurons, Cell Line, Tumor (PMID 24755484)
- PQQ Cofactor inhibits the reaction [Rotenone results in increased apoptotic process], in Neurons, Cell Line, Tumor (PMID 24755484)
- 2-(2-amino-3-methoxyphenyl)-4H-1-benzopyran-4-one inhibits the reaction [PQQ Cofactor inhibits the reaction [Rotenone results in decreased cell population proliferation]], in Neurons, Cell Line, Tumor (PMID 24755484)
- PQQ Cofactor inhibits the reaction [Rotenone results in decreased cell population proliferation], in Neurons, Cell Line, Tumor (PMID 24755484)
- 2-(2-amino-3-methoxyphenyl)-4H-1-benzopyran-4-one inhibits the reaction [PQQ Cofactor inhibits the reaction [Rotenone results in decreased glutathione biosynthetic process]], in Neurons, Cell Line, Tumor (PMID 24755484)
- PQQ Cofactor inhibits the reaction [Rotenone results in decreased glutathione biosynthetic process], in Neurons, Cell Line, Tumor (PMID 24755484)
- dorsomorphin inhibits the reaction [PQQ Cofactor inhibits the reaction [Rotenone results in decreased mitochondrial proliferation]], in Bone Marrow, Cell Line, Tumor (PMID 32860006)
- PQQ Cofactor inhibits the reaction [Rotenone results in decreased mitochondrial proliferation], in Bone Marrow, Cell Line, Tumor (PMID 32860006)
- PQQ Cofactor inhibits the reaction [Rotenone results in decreased mitochondrion organization], in Neurons, Cell Line, Tumor (PMID 30240821)
- PQQ Cofactor inhibits the reaction [Doxorubicin results in increased negative regulation of mitochondrial membrane potential], in Human Umbilical Vein Endothelial Cells, Cells, Cultured (PMID 31226464)
- PQQ Cofactor inhibits the reaction [Doxorubicin results in increased negative regulation of protein localization to lysosome], in Human Umbilical Vein Endothelial Cells, Cells, Cultured (PMID 31226464)
- PQQ Cofactor inhibits the reaction [[Doxorubicin results in increased negative regulation of protein localization to lysosome] which affects the localization of CTSD protein], in Human Umbilical Vein Endothelial Cells, Cells, Cultured (PMID 31226464)
- PQQ Cofactor inhibits the reaction [Doxorubicin results in increased positive regulation of apoptotic DNA fragmentation], in Human Umbilical Vein Endothelial Cells, Cells, Cultured (PMID 31226464)
- PQQ Cofactor inhibits the reaction [Rotenone results in increased positive regulation of apoptotic process], in Neural Stem Cells, Cell Line, Tumor (PMID 26276080)
- PQQ Cofactor inhibits the reaction [Doxorubicin results in increased positive regulation of autophagosome assembly], in Human Umbilical Vein Endothelial Cells, Cells, Cultured (PMID 31226464)
- PQQ Cofactor affects positive regulation of cell population proliferation, in Neural Stem Cells, Cells, Cultured (PMID 28578007)
- PQQ Cofactor inhibits the reaction [Rotenone results in increased positive regulation of cytosolic calcium ion concentration], in Neural Stem Cells, Cell Line, Tumor (PMID 26276080)
- PQQ Cofactor inhibits the reaction [Doxorubicin results in increased positive regulation of lysosomal membrane permeability], in Human Umbilical Vein Endothelial Cells, Cells, Cultured (PMID 31226464)
- PQQ Cofactor results in increased positive regulation of mitochondrial DNA replication, in Neural Stem Cells, Cells, Cultured (PMID 28578007)
- PQQ Cofactor affects positive regulation of mitochondrial membrane potential, in Neural Stem Cells, Cells, Cultured (PMID 28578007)
- PQQ Cofactor inhibits the reaction [Rotenone results in decreased positive regulation of mitochondrial membrane potential], in Neural Stem Cells, Cell Line, Tumor (PMID 26276080)
- NDUFS1 mRNA promotes the reaction [PQQ Cofactor inhibits the reaction [Rotenone results in increased positive regulation of neuron apoptotic process]], in Neural Stem Cells, Cell Line, Tumor (PMID 27108097)
- NDUFS4 mRNA promotes the reaction [PQQ Cofactor inhibits the reaction [Rotenone results in increased positive regulation of neuron apoptotic process]], in Neural Stem Cells, Cell Line, Tumor (PMID 27108097)
- PQQ Cofactor inhibits the reaction [Rotenone results in increased positive regulation of reactive oxygen species biosynthetic process], in Neural Stem Cells, Cell Line, Tumor (PMID 26276080)
- PQQ Cofactor results in decreased positive regulation of reactive oxygen species biosynthetic process, in Neural Stem Cells, Cells, Cultured (PMID 28578007)
- PQQ Cofactor inhibits the reaction [Doxorubicin results in increased positive regulation of release of cytochrome c from mitochondria], in Human Umbilical Vein Endothelial Cells, Cells, Cultured (PMID 31226464)
- PQQ Cofactor inhibits the reaction [Doxorubicin results in increased protein lipidation involved in autophagosome assembly], in Human Umbilical Vein Endothelial Cells, Cells, Cultured (PMID 31226464)
- PQQ Cofactor inhibits the reaction [antimycin results in increased reactive oxygen species metabolic process], in Neurons, Cell Line, Tumor (PMID 24755484)
- PQQ Cofactor inhibits the reaction [Rotenone results in increased reactive oxygen species metabolic process], in Neurons, Cell Line, Tumor (PMID 24755484)
- [Rotenone co-treated with PQQ Cofactor] affects regulation of protein phosphorylation, in Bone Marrow, Cell Line, Tumor (PMID 32860006)
- 2-(2-amino-3-methoxyphenyl)-4H-1-benzopyran-4-one inhibits the reaction [PQQ Cofactor inhibits the reaction [Rotenone results in decreased superoxide dismutase activity]], in Neurons, Cell Line, Tumor (PMID 24755484)
- PQQ Cofactor inhibits the reaction [Rotenone results in decreased superoxide dismutase activity], in Neurons, Cell Line, Tumor (PMID 24755484)
